rno-miR-23b-5p
Rattus norvegicus, miRTarBase

Content: experimentally tested microRNA to target interactions; genes are those of the organism named

Repressed targets with strong evidence (1):
- Foxo4 (forkhead box O4): Luciferase reporter assay, qRT-PCR, Western blot; PMID 25994172
